p-cymene degradation to p-cumate (MetaCyc pathway; reactions matched in BKMS-react)

1. p-cymene + O2 + 2 reduced ferredoxin [iron-sulfur] cluster + 2 H+ = 4-isopropylbenzyl alcohol + 2 oxidized ferredoxin [iron-sulfur] cluster + H2O
   enzyme: p-cymene methyl-monooxygenase (EC 1.14.15.25)
   note: natural substrates, generic, protein
   ids: KEGG R05266; MetaCyc RXN-661; BRENDA BR52307
2. p-isopropylbenzaldehyde + NAD+ + H2O = p-isopropylbenzoate + NADH + H+
   enzyme: aryl-aldehyde dehydrogenase (EC 1.2.1.29); aldehyde dehydrogenase [NAD(P)+] (EC 1.2.1.5) [Homo sapiens ALDH3A1, ALDH3B1; Mus musculus Aldh3a1, Aldh3b1; Saccharomyces cerevisiae S288C ALD4]
   note: This is a specific substrate instance of the generic reaction EC 1.2.1.29.; natural substrates
   ids: KEGG R05235; MetaCyc RXN-663; BRENDA BS374125_WOP
3. 4-isopropylbenzyl alcohol + NAD+ = 4-isopropylbenzaldehyde + NADH
   enzyme: no enzyme assigned; aryl-alcohol dehydrogenase (EC 1.1.1.90) [Homo sapiens ADH1B, ADH1C];  (EC 1.1.1.M33); (S)-limonene 6-monooxygenase (EC 1.14.14.51) [Homo sapiens CYP2C9, CYP2C19]
   note: This is a specific substrate reaction of EC 1.1.1.90.; natural substrates
   ids: KEGG R05232; MetaCyc RXN-662; BRENDA BS257282
Gene names in square brackets are Swiss-Prot proteins with that EC number.